GMP biosynthesis in Clostridium botulinum (strain Eklund 17B / Type B)

Class: Purine metabolism

Sub-pathway: GMP from XMP (L-Gln route)
Step 1 of 1: GMP synthase [glutamine-hydrolyzing], gene guaA (CLL_A0389), UniProt B2TIX3, EC 6.3.5.2
  XMP + L-glutamine + ATP + H2O = GMP + L-glutamate + AMP + diphosphate + 2 H(+) [RHEA:11680]
  Evidence for the pathway: by sequence model
